Curated chemical-gene interactions, Comparative Toxicogenomics Database
Organism: Rattus norvegicus

Effects on cell and tissue processes:
- the compound inhibits the reaction [[Oxygen deficiency co-treated with Glucose deficiency] affects positive regulation of neuronal action potential], in CA3 Region, Hippocampal, Neurons (PMID 23733585)

Compound: 2-hydroxy-5-(2,3,5,6-tetrafluoro-4-trifluoromethyl-benzylamino)benzoic acid (MeSH C519903)
